MNXR179848: R__gibberellin_20__2_oxoglutarate_oxygen_oxidoreductase__3beta_hydroxylating_

Reaction: 75 Gibberellin A4 + 70 CO2 + 70 succinate = 70 Gibberellin A9 + 89 2-oxoglutarate + 70 O2
Not balanced or not checked.
Compounds:
- Gibberellin A4 (MNXM1364183; keggC:C11864), C19H24O5, charge 0, SMILES C=C1C[C@]23C[C@H]1CC[C@H]2[C@@]12CC[C@H](O)[C@](C)(C(=O)O1)[C@H]2[C@@H]3C(=O)O
- CO2 (MNXM13; chebi:16526), CO2, charge 0, SMILES O=C=O
- succinate (MNXM25; chebi:30031), C4H4O4, charge -2, SMILES O=C([O-])CCC(=O)[O-]
- Gibberellin A9 (MNXM1364193; keggC:C11863), C19H24O4, charge 0, SMILES C=C1C[C@]23C[C@H]1CC[C@H]2[C@@]12CCC[C@](C)(C(=O)O1)[C@H]2[C@@H]3C(=O)O
- 2-oxoglutarate (MNXM1368744; chebi:16810), C5H4O5, charge -2, SMILES O=C([O-])CCC(=O)C(=O)[O-]
- O2 (MNXM735438; chebi:15379), O2, charge 0, SMILES O=O

The same reaction in each source database:
- ModelSEED rxn31505 (R__gibberellin_20__2_oxoglutarate_oxygen_oxidoreductase__3beta_hydroxylating_; R_R06336_c; R_gibberellin_20__2_oxoglutarate_oxygen_oxidoreductase__3beta_hydroxylating_): 70 O2 + 89 2-Oxoglutarate + 70 Gibberellin A9 = 70 CO2 + 70 Succinate + 75 Gibberellin A4
